EC 3.2.1.4: cellulase (BRENDA) (part 19 of 49)
Reaction: endohydrolysis of (1->4)-beta-D-glucosidic linkages in cellulose, lichenin and cereal beta-D-glucans

KM (continued):
- for carboxymethyl cellulose (Km value is 0.13 mg/ml, pH not specified in the publication, temperature not specified in the publication); Bacillus subtilis [Deka 2013]
- for carboxymethyl cellulose (Km value is 1.01 mg/ml, pH 6.0, 65°C); Paenibacillus barcinonensis [Asha 2012]
- for carboxymethyl cellulose (Km value is 2.1 mg/ml, pH 6.0, 50°C); Bacillus pumilus [Balasubramanian 2014]
- for carboxymethyl cellulose (Km value is 6.6 mg/ml in absence, 3.18 mg/ml in presence of 2.5 M NaCl, respectively, at pH 5.0, 55°C); Bacillus sp. (in: Bacteria) [Zhang 2012]
- for carboxymethyl cellulose (Km-value 0.00176 mM, pH 9.0, 40°C); Bacillus subtilis [Zafar 2014]
- for carboxymethyl cellulose (Km-value 25.6 mg/ml, pH 5.5, 70°C); Xanthomonas sp. EC102 [Woo 2014]
- for carboxymethyl cellulose (Km-value 8.3 g/l, pH 5.0, 50°C); bacterium enrichment culture [Wang 2015]
- for carboxymethyl cellulose (Km-value is 2.35 mg/ml, pH 5.5, 92°C); uncultured bacterium [Leis 2015]
- for carboxymethyl cellulose (Km-value is 2.5 mg/ml, pH 3.5, 70°C); Aspergillus niger [Rawat 2015]
- for carboxymethyl cellulose (Km-value: 6.8 mg/ml, fusion enzyme (EG-M-Xyn) of endoglucanase (cellulase) from Teleogryllus emma and xylanase from Thermomyces lanuginosus, pH 5.0, 70°C); Teleogryllus emma [Chen 2018b]
- for carboxymethyl cellulose (Km-value: 79.19 mg/ml, pH 5.0, 55°C); Thermochaetoides thermophila [Hua 2018]
- for carboxymethyl cellulose (Km-values for wild-type, mutants K94R, S365P and K94R/S365P are 7.2, 3.7, 6.4 and 5.0 mg/ml, respectively, pH 7.0, temperature not specified in the publication); Clostridium cellulovorans [Kim 2016b]
- for carboxymethylcellulose (1.67 mg/ml, pH 5.6, 50°C); Thermochaetoides thermophila [Ganju 1990]
- for carboxymethylcellulose (1.9 mg/ml, cellulase III, pH 4.5, 70°C); Thermoascus aurantiacus [Tong 1980]
- for carboxymethylcellulose (3 mg/ml); Thermothelomyces thermophilus [Roy 1990]
- for carboxymethylcellulose (3.9 mg/ml, cellulase I, pH 4.5, 70°C); Thermoascus aurantiacus [Tong 1980]
- for carboxymethylcellulose (Km of Egl330 and Egl499 are 1.73 x 10 mg/ml and 1.14 x 10 mg/ml, respectively. Vmax of Egl330 is 1.78fold higher than that of Egl499, increases from 284 U/mg to 786 U/mg. The catalytic efficiency (kcat/Km) of Egl330 is slightly higher than that of Egl499); Bacillus subtilis [Wang 2009a]
- for carboxymethylcellulose (Km of wild-type 7.75 mg/ml, of mutant lacking the IgG-like domain 7.24 mg/ml, respectively, pH 7.5, 65°C); Alicyclobacillus acidocaldarius [Younesi 2016]
- for carboxymethylcellulose (Km value 0.014 mg/ml, pH 5.0, 60°C); Trichoderma atroviride [Huang 2017]
- for carboxymethylcellulose (Km value 0.060 mg/ml, pH 4.0, 70°C); Thermochaetoides thermophila [Zhou 2017]
- for carboxymethylcellulose (Km value 0.144 mg/ml, pH 5.0, temperature not specified in the publication); uncultured microorganism [Cheng 2016]
- for carboxymethylcellulose (Km value 1.83 mg/ml, pH 5.4, 70°C); Dictyoglomus turgidum [Fusco 2018]
- for carboxymethylcellulose (Km value 2 mg/mlpH 4.0, 70°C); Phanerodontia chrysosporium [Godoy 2018]
- for carboxymethylcellulose (Km value 26.1 mg/ml, pH 5.0, 40°C); Stachybotrys chartarum [You 2016]
- for carboxymethylcellulose (Km value 4.5 mg/ml, pH 7.0, 45°C); Xanthomonas campestris pv. campestris [Rosseto 2016]
- for carboxymethylcellulose (Km value 5 mg/ml, pH 10, 50°C); Thermothelomyces thermophilus [Phadtare 2017]
- for carboxymethylcellulose (Km value 6.72 mg/ml, pH 6.0, 37°C); Nilaparvata lugens [Ji 2017]
- for carboxymethylcellulose (Km value 9.2 mg/ml for full-length protein, 11.5 mG/ml for catalytic domain, respectively, pH 7.0, 45°C); Penicillium crustosum [Xiong 2017]
- for carboxymethylcellulose (Km value is 280.31 mg/ml, 222.74 mg/ml, and 110.22 mg/ml for wild-type and mutants V9A/K353E and G117S, respectively, pH 7.0, 40°C); Escherichia coli [Lin 2016]
- for carboxymethylcellulose (Km: 14.87 mg/ml, pH and temperature not specified in the publication); Bacillus subtilis [Ma 2020]
- for cellobiose (Km value 0.025 mg/ml, pH 5.0, 60°C); Trichoderma atroviride [Huang 2017]
- for cellulose (13 celluloses characterized for crystallinity and crystal width (by X-ray diffraction), wet porosity (by thermoporometry), and particle size (by light scattering)); Pyrococcus furiosus [Bragatto 2012]
- for cellulose (Km-value for carboxymethylcellulose-Na as substrate is 3.01 mg/ml); Haloarcula sp. [Li 2013a]
- for oat spelt xylan (Km value 2.75 mg/ml, pH 5.0, temperature not specified in the publication); uncultured microorganism [Cheng 2016]
- for raffinose (Km value 0.011 mg/ml, pH 5.0, 60°C); Trichoderma atroviride [Huang 2017]
- for xyloglucan (Km value 12.8 mg/ml, pH 6.5, 50°C); Aspergillus terreus [Segato 2017]

kcat:
- 356 1/s, one unit defined as the release of 1 mircomol of glucose equivalent per minute from carboxymethylcellulose; Aspergillus oryzae [Javed 2008]
- kcat-values of N-terminal and C-terminal deletion mutants; Pyrococcus horikoshii [Yang 2012]
- kinetic analysis shows both the turnover rate (kcat) and the catalytic efficiency (kcat/Km) of Egl330 increased for the substrate carboxymethylcellulose compared to Egl499; Bacillus subtilis [Wang 2009a]
- 0.0007 s-1 for barley beta-1,4-D-glucan (recombinant His-tagged enzyme, pH 5.0, 55°C); Thermochaetoides thermophila [Hua 2018]
- 0.0007 s-1 for beta-1,4-D-glucan (pH 5.0, 55°C); Thermochaetoides thermophila [Hua 2018]
- 0.001 s-1 for 4-methylumbelliferyl cellobioside (mutant K272F, pH 5.0, 45°C); Trichoderma reesei [Bayram Akcapinar 2015]
- 0.001 s-1 for 4-methylumbelliferyl cellobioside (mutant Q274V, pH 5.0, 45°C); Trichoderma reesei [Bayram Akcapinar 2015]
- 0.0013 s-1 for carboxymethyl cellulose (pH 7.0, 37°C, mutant D392A); Cellulomonas fimi [Cockburn 2010]
- 0.00158 s-1 for beta-1,4-D-xylan (pH 5.0, 55°C); Thermochaetoides thermophila [Hua 2018]
- 0.00211 s-1 for carboxymethyl cellulose (pH 5.0, 55°C); Thermochaetoides thermophila [Hua 2018]
- 0.00211 s-1 for carboxymethyl cellulose (recombinant His-tagged enzyme, pH 5.0, 55°C); Thermochaetoides thermophila [Hua 2018]
- 0.003 s-1 for 4-methylumbelliferyl cellobioside (mutant Q126F, pH 5.0, 45°C); Trichoderma reesei [Bayram Akcapinar 2015]
- 0.003 s-1 for p-nitrophenyl cellobiose (pH 5.5, 50°C, mutant enzyme I162A); Pyrococcus horikoshii [Kim 2007]
- 0.0051 s-1 for carboxymethyl cellulose (pH 7.0, 37°C, mutant D392S); Cellulomonas fimi [Cockburn 2010]
- 0.0059 s-1 for carboxymethyl cellulose (pH 7.0, 37°C, mutant D392N); Cellulomonas fimi [Cockburn 2010]
- 0.006 s-1 for carboxymethyl cellulose (pH 4.2, 60°C, recombinant wild-type enzyme CtGH5); Acetivibrio thermocellus [Nath 2019]
- 0.006 s-1 for p-nitrophenyl cellobiose (pH 5.5, 50°C, mutant enzyme H155A); Pyrococcus horikoshii [Kim 2007]
- 0.0073 s-1 for carboxymethyl cellulose (pH 7.0, 37°C, mutant D252C); Cellulomonas fimi [Cockburn 2010]
- 0.01 s-1 for 4-methylumbelliferyl cellobioside (wild-type, pH 5.0, 45°C); Trichoderma reesei [Bayram Akcapinar 2015]
- 0.01 s-1 for p-nitrophenyl cellobiose (pH 5-6, 50°C, mutant enzyme E201Q); Pyrococcus horikoshii [Kang 2007b]
- 0.01 s-1 for p-nitrophenyl cellobiose (pH 5-6, 50°C, mutant enzyme H297N); Pyrococcus horikoshii [Kang 2007b]
- 0.01 s-1 for p-nitrophenyl cellobiose (pH 5-6, 50°C, mutant enzyme Y299F); Pyrococcus horikoshii [Kang 2007b]
- 0.01 s-1 for p-nitrophenyl-beta-D-cellobioside; Dickeya chrysanthemi [Garsoux 2004]
- 0.014 s-1 for carboxymethyl cellulose (pH 7.0, 37°C, oxidized mutant D252C); Cellulomonas fimi [Cockburn 2010]
- 0.0146 s-1 for carboxymethyl cellulose (pH 7.0, 37°C, mutant D216C); Cellulomonas fimi [Cockburn 2010]
- 0.0178 s-1 for 4-nitrophenyl D-cellobioside (N-glycosylation mutant residue D45, pH 4.8, 45°C); Trichoderma reesei [Qi 2014]
- 0.018 s-1 for 4-nitrophenyl D-cellobioside (N-glycosylation mutant residue D270, pH 4.8, 45°C); Trichoderma reesei [Qi 2014]
- 0.019 s-1 for 4-nitrophenyl D-cellobioside (wild-type, pH 4.8, 45°C); Trichoderma reesei [Qi 2014]
- 0.02 s-1 for 2,4-dinitrophenyl beta-D-cellobioside (50°C, wild-type enzyme Cel9A-68); Thermobifida fusca [Zhou 2004]
- 0.02 s-1 for 4-nitrophenyl D-cellobioside (N-glycosylation mutant residue 384, pH 4.8, 45°C); Trichoderma reesei [Qi 2014]
- 0.026 s-1 for carboxymethyl cellulose (pH 4.2, 60°C, recombinant mutant CtGH5-F194A); Acetivibrio thermocellus [Nath 2019]
- 0.029 s-1 for carboxymethyl cellulose (pH 7.0, 37°C, oxidized mutant D216C); Cellulomonas fimi [Cockburn 2010]
- 0.036 s-1 for p-nitrophenyl cellobiose (pH 5.5, 50°C, mutant enzyme E163A); Pyrococcus horikoshii [Kim 2007]
- 0.037 s-1 for p-nitrophenyl cellobiose (pH 5.5, 50°C, mutant enzyme P164A); Pyrococcus horikoshii [Kim 2007]
- 0.045 s-1 for beta-Glucan (pH 4.2, 60°C, recombinant mutant CtGH1-CtGH5-F194A); Acetivibrio thermocellus [Nath 2019]
- 0.053 s-1 for lichenan (pH 4.2, 60°C, recombinant chimeric mutant CtGH1-CtGH5-F194A); Acetivibrio thermocellus [Nath 2019]
- 0.07 s-1 for 2,4-dinitrophenyl beta-D-cellobioside (50°C, mutant enzyme E424A); Thermobifida fusca [Zhou 2004]
- 0.083 s-1 for p-nitrophenyl cellobiose (pH 5.5, 50°C, mutant enzyme R156A); Pyrococcus horikoshii [Kim 2007]
- 0.09 s-1 for beta-Glucan (pH 4.2, 60°C, recombinant wild-type enzyme CtGH5); Acetivibrio thermocellus [Nath 2019]
- 0.091 s-1 for Avicel (pH 5.0, 60°C); Trichoderma atroviride [Huang 2017]
- 0.092 s-1 for p-nitrophenyl cellobiose (pH 5.5, 50°C, mutant enzyme G158A); Pyrococcus horikoshii [Kim 2007]
- 0.092 s-1 for raffinose (pH 5.0, 60°C); Trichoderma atroviride [Huang 2017]
- 0.094 s-1 for carboxymethylcellulose (pH 5.0, 60°C); Trichoderma atroviride [Huang 2017]
- 0.095 s-1 for cellobiose (pH 5.0, 60°C); Trichoderma atroviride [Huang 2017]
- 0.1 s-1 for lichenan (pH 4.2, 60°C, recombinant wild-type enzyme CtGH5); Acetivibrio thermocellus [Nath 2019]
- 0.11 s-1 for p-nitrophenyl cellobiose (pH 5-6, 50°C, mutant enzyme D385N); Pyrococcus horikoshii [Kang 2007b]
- 0.115 s-1 for carboxymethyl cellulose (pH 4.2, 60°C, recombinant mutant CtGH1-CtGH5-F194A); Acetivibrio thermocellus [Nath 2019]
- 0.115 s-1 for p-nitrophenyl cellobiose (pH 5.5, 50°C, mutant enzyme I157A); Pyrococcus horikoshii [Kim 2007]
- 0.129 s-1 for p-nitrophenyl cellobiose (pH 5.5, 50°C, mutant enzyme T160A); Pyrococcus horikoshii [Kim 2007]
- 0.135 s-1 for beta-Glucan (pH 4.2, 60°C, recombinant mutant CtGH5-F194A); Acetivibrio thermocellus [Nath 2019]
- 0.144 s-1 for p-nitrophenyl cellobiose (pH 5.5, 50°C, mutant enzyme C159A); Pyrococcus horikoshii [Kim 2007]
- 0.145 s-1 for lichenan (pH 4.2, 60°C, recombinant mutant CtGH5-F194A); Acetivibrio thermocellus [Nath 2019]
- 0.15 s-1 for carboxymethylcellulose (mutant V9A/K353E, pH 7.0, 40°C); Escherichia coli [Lin 2016]
- 0.157 s-1 for p-nitrophenyl cellobiose (pH 5.5, 50°C, wild-type enzyme); Pyrococcus horikoshii [Kim 2007]
- 0.16 s-1 for carboxymethylcellulose (wild-type, pH 7.0, 40°C); Escherichia coli [Lin 2016]
- 0.167 s-1 for p-nitrophenyl cellobiose (pH 5.5, 50°C, mutant enzyme H161A); Pyrococcus horikoshii [Kim 2007]
- 0.17 s-1 for carboxymethylcellulose (mutant G117S, pH 7.0, 40°C); Escherichia coli [Lin 2016]
- 0.18 s-1 for p-nitrophenyl-beta-D-cellobioside; Pseudoalteromonas haloplanktis [Garsoux 2004]
- 0.227 s-1 for carboxymethyl cellulose (pH 7.0, 37°C, mutant D216N); Cellulomonas fimi [Cockburn 2010]
- 0.24 s-1 for p-nitrophenyl cellobiose (50°C, mutant enzyme C106A/C159A); Pyrococcus horikoshii [Kang 2007a]
- 0.358 s-1 for 2',4'-dinitrophenyl-beta-D-cellobiose (chimeric xylanase/endoglucanase); Cellulomonas fimi [Tomme 1994]
- 0.39 s-1 for N-[2-N-[(S-(4-deoxy-4-dimethylamino-phenylazophenylthioureido-beta-D-glucopyranosyl)-(1->4)-beta-D-glucopyranosyl-(1->4)-beta-D-glucopyranosyl-(1->4)-beta-D-glucopyranosyl-(1->4)-beta-D-glucopyranosyl-(1->4)-beta-D-glucopyranosyl)-2-thioacetyl]aminoethyl]-1-naphthylamine-5-sulfonate (pH 3, 80°C, chimeric fusion protein CelA-SSO1949-CelA, that consists of 70 amino acids CelA followed by 163 amino acids SSO1949 and 29 amino acids CelA); Thermotoga maritima, Saccharolobus solfataricus [Kufner 2013]
- 0.39 s-1 for N-[2-N-[(S-(4-deoxy-4-dimethylamino-phenylazophenylthioureido-beta-D-glucopyranosyl)-(1->4)-beta-D-glucopyranosyl-(1->4)-beta-D-glucopyranosyl-(1->4)-beta-D-glucopyranosyl-(1->4)-beta-D-glucopyranosyl-(1->4)-beta-D-glucopyranosyl)-2-thioacetyl]aminoethyl]-1-naphthylamine-5-sulfonate (pH and temperature not specified in the publication, hybrid protein (CelA-SSO1949-CelA, consisting of 262 amino acids) based on beta-endoglucanase from Sulfolobus solfataricus P2 and beta-endoglucanase from Thermotoga maritima); Saccharolobus solfataricus [Kufner 2013]
- 0.397 s-1 for 2',4'-dinitrophenyl-beta-D-cellobiose (endoglucanase A); Cellulomonas fimi [Tomme 1994]
- 0.41 s-1 for p-nitrophenyl cellobiose (50°C, wild-type enzyme); Pyrococcus horikoshii [Kang 2007a]
- 0.41 s-1 for p-nitrophenyl cellobiose (pH 5-6, 50°C, wild-type enzyme); Pyrococcus horikoshii [Kang 2007b]
- 0.43 s-1 for p-nitrophenyl cellobiose (50°C, mutant enzyme C372A/C412A); Pyrococcus horikoshii [Kang 2007a]
- 0.46 s-1 for 4-methylumbelliferyl beta-D-lactoside (mutant G4C/A72C/N54C/P191C/T243C/A375C, pH 5.0, 22°C); Rasamsonia emersonii [Voutilainen 2010]
- 0.47 s-1 for 4-methylumbelliferyl beta-D-lactoside (mutant T243C/A375C, pH 5.0, 22°C); Rasamsonia emersonii [Voutilainen 2010]
- 0.47 s-1 for p-nitrophenyl cellobiose (50°C, mutant enzyme C106A/C159A/C372A/C412A); Pyrococcus horikoshii [Kang 2007a]
- 0.5 s-1 for 4-methylumbelliferyl beta-D-lactoside (mutant G4C/A72C, pH 5.0, 22°C); Rasamsonia emersonii [Voutilainen 2010]
- 0.52 s-1 for 4-methylumbelliferyl beta-D-lactoside (wild-type, pH 5.0, 22°C); Rasamsonia emersonii [Voutilainen 2010]
- 0.55 s-1 for 4-methylumbelliferyl beta-D-lactoside (deglycosylated wild-type, pH 5.0, 22°C); Rasamsonia emersonii [Voutilainen 2010]
- 0.6 s-1 for 4-methylumbelliferyl beta-D-lactoside (mutant N54C/P191C, pH 5.0, 22°C); Rasamsonia emersonii [Voutilainen 2010]
- 0.7 s-1 for 2,4-dinitrophenyl beta-D-cellobioside (50°C, mutant enzyme E424G); Thermobifida fusca [Zhou 2004]
- 0.75 s-1 for carboxymethylcellulose (wild-type, pH 7.5, 65°C); Alicyclobacillus acidocaldarius [Younesi 2016]
- 0.75 s-1 for p-nitrophenyl cellobiose (pH 5-6, 50°C, mutant enzyme lacking 5 residues at the C-terminus); Pyrococcus horikoshii [Kang 2007b]
- 0.78 s-1 for p-nitrophenyl cellobiose (pH 5-6, 50°C, mutant enzyme DELTAQ1-G5); Pyrococcus horikoshii [Kang 2007b]
- 0.79 s-1 for 4-nitrophenyl cellobioside (pH 6.0, 95°C); Pyrococcus furiosus [Bauer 1999]
- 0.91 s-1 for p-nitrophenyl cellobiose (pH 5-6, 50°C, mutant enzyme lacking 5 residues at the C-terminus and 5 residies at the N-terminus); Pyrococcus horikoshii [Kang 2007b]
- 0.994 s-1 for carboxymethyl cellulose (pH 7.0, 37°C, mutant D392C); Cellulomonas fimi [Cockburn 2010]
- 1.4 s-1 for 4-nitrophenyl cellopentaoside (pH 6.0, 95°C); Pyrococcus furiosus [Bauer 1999]
- 1020 s-1 for carboxymethylcellulose (pH 10, 50°C); Thermothelomyces thermophilus [Phadtare 2017]
- 1155 s-1 for beta-Glucan (mutant Y61G, pH 5.0, 85°C); Thermotoga maritima [Cheng 2012]
- 127 s-1 for Barley beta-glucan (mutant N19A, pH 5.0, 40°C); Talaromyces verruculosus [Dotsenko 2016]
- 127.5 s-1 for Laminarin (pH 7.0, 37°C); uncultured bacterium [Zhou 2016]
- 128000 s-1 for Barley beta-glucan (pH 6.0, 50°C, recombinant enzyme); Cellulomonas fimi [Saxena 2018]
- 15 s-1 for carboxymethyl cellulose (50°C, pH 5.5, endoglucanase EG25); Chrysosporium lucknowense [Bukhtojarov 2004a]
- 156 s-1 for beta-Glucan (pH 5.0, 50°C); Talaromyces verruculosus [Merzlov 2015]
- 159 s-1 for cellotetraose (pH 7.0, 37°C); uncultured bacterium [Zhou 2016]
- 16 s-1 for beta-Glucan (50°C, pH 5.5, endoglucanase EG47); Chrysosporium lucknowense [Bukhtojarov 2004b]
- 163 s-1 for carboxymethyl cellulose (Rucel5B, pH 6.5, 60°C); uncultured rumen bacterium [Bao 2011]
- 165 s-1 for Barley beta-glucan (wild-type, pH 5.0, 40°C); Talaromyces verruculosus [Dotsenko 2016]
- 18 s-1 for beta-Glucan (50°C, pH 5.5, endoglucanase EG60); Chrysosporium lucknowense [Bukhtojarov 2004b]
- 185.6 s-1 for hydroxyethylcellulose (pH 7.0, 37°C); uncultured bacterium [Zhou 2016]
- 19 s-1 for carboxymethyl cellulose (50°C, pH 5.5, endoglucanase EG28); Chrysosporium lucknowense [Bukhtojarov 2004a]
- 19 s-1 for N-[2-N-[(S-(4-deoxy-4-dimethylamino-phenylazophenylthioureido-beta-D-glucopyranosyl)-(1->4)-beta-D-glucopyranosyl-(1->4)-beta-D-glucopyranosyl-(1->4)-beta-D-glucopyranosyl-(1->4)-beta-D-glucopyranosyl-(1->4)-beta-D-glucopyranosyl)-2-thioacetyl]aminoethyl]-1-naphthylamine-5-sulfonate (pH 3, 80°C, native enzyme); Thermotoga maritima [Kufner 2013]
- 190.1 s-1 for carboxymethyl cellulose (in presence of 25 mM); Salipaludibacillus agaradhaerens [Hirasawa 2006]
- 2.2 s-1 for carboxymethylcellulose (mutant lacking the IgG-like domain, pH 7.5, 65°C); Alicyclobacillus acidocaldarius [Younesi 2016]
- 209 s-1 for carboxymethyl cellulose (pH 6.0, 80°C); Thermotoga petrophila [Ul Haq 2015]
- 217 s-1 for carboxymethyl cellulose (enzyme from strain NIAB442); Cellulomonas biazotea [Rajoka 2004]
- 22 s-1 for carboxymethyl cellulose (50°C, pH 5.5, endoglucanase EG60); Chrysosporium lucknowense [Bukhtojarov 2004b]
- 227 s-1 for Barley beta-glucan (mutant N42A, pH 5.0, 40°C); Talaromyces verruculosus [Dotsenko 2016]
- 246 s-1 for carboxymethylcellulose (wild-type); Bacillus subtilis [Wang 2009a]
- 26 s-1 for carboxymethyl cellulose (presence of 2.5 M NaCl, pH 5.0, 55°C); Bacillus sp. (in: Bacteria) [Zhang 2012]
- 26.4 s-1 for carboxymethylcellulose (pH 8.5, 40°C); Niallia circulans [Hakamada 2002]
- 26100 s-1 for phosphoric acid swollen cellulose (pH 5.5, 65°C, recombinant enzyme); Cellulomonas fimi [Saxena 2018]
- 27 s-1 for carboxymethyl cellulose (50°C, pH 5.5, endoglucanase EG47); Chrysosporium lucknowense [Bukhtojarov 2004b]
- 275 s-1 for Barley beta-glucan (mutant N194A, pH 5.0, 40°C); Talaromyces verruculosus [Dotsenko 2016]
- 278 s-1 for carboxymethyl cellulose (enzyme from deoxyglucose- and streptomycin-resistant mutant 51 Smr); Cellulomonas biazotea [Rajoka 2004]
- 295000 s-1 for Barley beta-glucan (pH 5.5, 65°C, recombinant enzyme); Cellulomonas fimi [Saxena 2018]
- 298 s-1 for carboxymethyl cellulose (pH 6.0, 85°C); Thermotoga petrophila [Ul Haq 2015]
- 3.57 s-1 for carboxymethyl cellulose (pH 7.0, 37°C, oxidized mutant D392C); Cellulomonas fimi [Cockburn 2010]
- 3.6 s-1 for 4-nitrophenyl cellotetraoside (pH 6.0, 95°C); Pyrococcus furiosus [Bauer 1999]
- 3.8 s-1 for beta-Glucan (50°C, pH 5.5, endoglucanase EG25); Chrysosporium lucknowense [Bukhtojarov 2004a]
- 311 s-1 for Barley beta-glucan (pH 4.5, 90°C); Rasamsonia emersonii [Wang 2014]
- 318 s-1 for carboxymethyl cellulose (in presence of 1.5 mM Mn2+); Gymnascella citrina [Jabbar 2008]
- 3276 s-1 for Barley beta-glucan (pH 7.0, 37°C); uncultured bacterium [Zhou 2016]
- 356 s-1 for carboxymethyl cellulose (pH 6.0, 90°C); Thermotoga petrophila [Ul Haq 2015]
- 37.2 s-1 for Avicel (pH 5.0, 50°C); bacterium enrichment culture [Wang 2015]
- 4.2 s-1 for carboxymethyl cellulose (pH 5.5, 45°C, recombinant enzyme); Pseudoalteromonas sp. DY3 [Basit 2018]
- 4.6 s-1 for carboxymethylcellulose (pH 7.0, 45°C); Xanthomonas campestris pv. campestris [Rosseto 2016]
- 41.7 s-1 for cellohexaose (pH 7.0, 37°C); uncultured bacterium [Zhou 2016]
- 42.3 s-1 for cellopentaose (pH 7.0, 37°C); uncultured bacterium [Zhou 2016]
- 4260 s-1 for phosphoric acid swollen cellulose (pH 6.0, 50°C, recombinant enzyme); Cellulomonas fimi [Saxena 2018]
- 437 s-1 for carboxymethylcellulose (the turnover rate (kcat) of Egl330 increased by 78% compared to wild-type); Bacillus subtilis [Wang 2009a]
- 466 s-1 for 4-nitrophenyl D-cellobioside (pH 7.0, 37°C); uncultured bacterium [Zhou 2016]
- 471 s-1 for carboxymethyl cellulose (pH 6.0, 95°C); Thermotoga petrophila [Ul Haq 2015]
- 475 s-1 for carboxymethyl cellulose (absence of Mn2+, pH 5.5, 60°C); Mycothermus thermophilus [Meleiro 2017]
- 49.2 s-1 for carboxymethyl cellulose (pH 7.0, 37°C); uncultured bacterium [Zhou 2016]
- 5.81 s-1 for carboxymethyl cellulose (pH 7.0, 37°C, H2O2-treated wild-type CenA); Cellulomonas fimi [Cockburn 2010]
- 5.92 s-1 for carboxymethyl cellulose (pH 7.0, 37°C, wild-type CenA); Cellulomonas fimi [Cockburn 2010]
- 51.6 s-1 for carboxymethyl cellulose (pH 4.5, 90°C); Rasamsonia emersonii [Wang 2014]
- 54 s-1 for carboxymethyl cellulose (50°C, pH 5.5, endoglucanase EG44); Chrysosporium lucknowense [Bukhtojarov 2004a]
- 54 s-1 for carboxymethyl cellulose (50°C, pH 5.5, endoglucanase EG51); Chrysosporium lucknowense [Bukhtojarov 2004b]
- 64 s-1 for beta-Glucan (50°C, pH 5.5, endoglucanase EG28); Chrysosporium lucknowense [Bukhtojarov 2004a]
- 677 s-1 for carboxymethyl cellulose (presence of Mn2+, pH 5.5, 60°C); Mycothermus thermophilus [Meleiro 2017]
- 7.4 s-1 for carboxymethyl cellulose (in presence of 25 mM); Salipaludibacillus agaradhaerens [Hirasawa 2006]
- 70.6 s-1 for carboxymethyl cellulose (pH 5.0, 50°C); bacterium enrichment culture [Wang 2015]
- 74.51 s-1 for carboxymethyl cellulose (recombinant enzyme, pH 5.0, 60°C); Volvariella volvacea [Li 2018c]
- 76 s-1 for beta-Glucan (50°C, pH 5.5, endoglucanase EG44); Chrysosporium lucknowense [Bukhtojarov 2004a]
- 791 s-1 for beta-Glucan (wild-type, pH 5.0, 85°C); Thermotoga maritima [Cheng 2012]
- 8.3 s-1 for 4-nitrophenyl cellotrioside (pH 6.0, 95°C); Pyrococcus furiosus [Bauer 1999]
- 84 s-1 for beta-Glucan (50°C, pH 5.5, endoglucanase EG51); Chrysosporium lucknowense [Bukhtojarov 2004b]
- 84.4 s-1 for carboxymethyl cellulose (in presence of 250 mM); Salipaludibacillus agaradhaerens [Hirasawa 2006]
- 897 s-1 for cellotriose (pH 7.0, 37°C); uncultured bacterium [Zhou 2016]
- 9.55 s-1 for 4-nitrophenyl cellobioside (pH 6.0, 70°C); Pyrococcus horikoshii [Yang 2012]

References:
[Tomme 1994] Tomme, P.; Gilkes, N.R.; Miller Jr., R.C.; Warren, A.J.; Kilburn, D.G. An internal cellulose-binding domain mediates adsorption of an engineered bifunctional xylanase/cellulase (1994), Protein Eng., 7, 117-123.
[Hakamada 2002] Hakamada, Y.; Endo, K.; Takizawa, S.; Kobayashi, T.; Shirai, T.; Yamane, T.; Ito, S. Enzymatic properties, crystallization, and deduced amino acid sequence of an alkaline endoglucanase from Bacillus circulans (2002), Biochim. Biophys. Acta, 1570, 174-180.
[Garsoux 2004] Garsoux, G.; Lamotte, J.; Gerday, C.; Feller, G. Kinetic and structural optimization to catalysis at low temperatures in a psychrophilic cellulase from the Antarctic bacterium Pseudoalteromonas haloplanktis (2004), Biochem. J., 384, 247-253.
[Zhou 2004] Zhou, W.; Irwin, D.C.; Escovar-Kousen, J.; Wilson, D.B. Kinetic studies of Thermobifida fusca Cel9A active site mutant enzymes (2004), Biochemistry, 43, 9655-9663.
[Bukhtojarov 2004a] Bukhtojarov, F.E.; Ustinov, B.B.; Salanovich, T.N.; Antonov, A.I.; Gusakov, A.V.; Okunev, O.N.; Sinitsyn, A.P. Cellulase complex of the fungus Chrysosporium lucknowense: isolation and characterization of endoglucanases and cellobiohydrolases (2004), Biochemistry, 69, 542-551.
[Bukhtojarov 2004b] Bukhtojarov, F.E.; Ustinov, B.B.; Salanovich, T.N.; Antonov, A.I.; Gusakov, A.V.; Okunev, O.N.; Sinitsyn, A.P. Cellulase complex of the fungus Chrysosporium lucknowense: isolation and characterization of endoglucanases and cellobiohydrolases (2004), Biokhimiya, 69, 542-551.
[Rajoka 2004] Rajoka, M.I.; Ashraf, Y.; Khalid, A.M. Kinetic of improved production and carboxymethyl cellulose hydrolysis by an endo-glucanase from a derepressed mutant of Cellulomonas biazotea (2004), Biotechnol. Lett., 26, 1329-1333.
[Hirasawa 2006] Hirasawa, K.; Uchimura, K.; Kashiwa, M.; Grant, W.D.; Ito, S.; Kobayashi, T.; Horikoshi, K. Salt-activated endoglucanase of a strain of alkaliphilic Bacillus agaradhaerens (2006), Antonie van Leeuwenhoek, 89, 211-219.
[Kim 2007] Kim, H.W.; Takagi, Y.; Hagihara, Y.; Ishikawa, K. Analysis of the putative substrate binding region of hyperthermophilic endoglucanase from Pyrococcus horikoshii (2007), Biosci. Biotechnol. Biochem., 71, 2585-2587.
[Kang 2007a] Kang, H.J.; Uegaki, K.; Fukada, H.; Ishikawa, K. Improvement of the enzymatic activity of the hyperthermophilic cellulase from Pyrococcus horikoshii (2007), Extremophiles, 11, 251-256.
[Jabbar 2008] Jabbar, A.; Rashid, M.H.; Javed, M.R.; Perveen, R.; Malana, M.A. Kinetics and thermodynamics of a novel endoglucanase (CMCase) from Gymnoascella citrina produced under solid-state condition (2008), J. Ind. Microbiol. Biotechnol., 35, 515-524.
[Kang 2007b] Kang, H.J.; Ishikawa, K. Analysis of active center in hyperthermophilic cellulase from Pyrococcus horikoshii (2007), J. Microbiol. Biotechnol., 17, 1249-1253.
[Javed 2008] Javed, M.R.; Rashid, M.H.; Nadeem, H.; Riaz, M.; Perveen, R. Catalytic and Thermodynamic Characterization of Endoglucanase (CMCase) from Aspergillus oryzae cmc-1 (2008), Appl. Biochem. Biotechnol., 157, 483-497.
[Wang 2009a] Wang, Y.; Yuan, H.; Wang, J.; Yu, Z. Truncation of the cellulose binding domain improved thermal stability of endo-beta-1,4-glucanase from Bacillus subtilis JA18 (2009), Biores. Technol., 100, 345-349.
[Cockburn 2010] Cockburn, D.W.; Vandenende, C.; Clarke, A.J. Modulating the pH-activity profile of cellulase by substitution: replacing the general base catalyst aspartate with cysteinesulfinate in cellulase A from Cellulomonas fimi (2010), Biochemistry, 49, 2042-2050.
[Bao 2011] Bao, L.; Huang, Q.; Chang, L.; Zhou, J.; Lu, H. Screening and characterization of a cellulase with endocellulase and exocellulase activity from yak rumen metagenome (2011), J. Mol. Catal. B, 73, 104-110.
[Yang 2012] Yang, T.C.; Legault, S.; Kayiranga, E.A.; Kumaran, J.; Ishikawa, K.; Sung, W.L. The N-terminal beta-sheet of the hyperthermophilic endoglucanase from Pyrococcus horikoshii is critical for thermostability (2012), Appl. Environ. Microbiol., 78, 3059-3067.
[Bauer 1999] Bauer, M.W.; Driskill, L.E.; Callen, W.; Snead, M.A.; Mathur, E.J.; Kelly, R.M. An endoglucanase, EglA, from the hyperthermophilic archaeon Pyrococcus furiosus hydrolyzes beta-1,4 bonds in mixed-linkage (1-->3),(1-->4)-beta-D-glucans and cellulose (1999), J. Bacteriol., 181, 284-290.
[Kufner 2013] Kufner, K.; Lipps, G. Construction of a chimeric thermoacidophilic beta-endoglucanase (2013), BMC Biochem., 14, 11.
[Bragatto 2012] Bragatto, J.; Segato, F.; Cota, J.; Mello, D.B.; Oliveira, M.M.; Buckeridge, M.S.; Squina, F.M.; Driemeier, C. Insights on how the activity of an endoglucanase is affected by physical properties of insoluble celluloses (2012), J. Phys. Chem. B, 116, 6128-6136.
[Li 2013a] Li, X.; Yu, H.Y. Characterization of a halostable endoglucanase with organic solvent-tolerant property from Haloarcula sp. G10 (2013), Int. J. Biol. Macromol., 62, 101-106.
[Cheng 2012] Cheng, Y.; Ko, T.; Huang, J.; Wu, T.; Lin, C.; Luo, W.; Li, Q.; Ma, Y.; Huang, C.; Wang, A.; Liu, J.; Guo, R. Enhanced activity of Thermotoga maritima cellulase 12A by mutating a unique surface loop (2012), Appl. Microbiol. Biotechnol., 95, 661-669.
[Wang 2014] Wang, K.; Luo, H.; Bai, Y.; Shi, P.; Huang, H.; Xue, X.; Yao, B. A thermophilic endo-1,4-beta-glucanase from Talaromyces emersonii CBS394.64 with broad substrate specificity and great application potentials (2014), Appl. Microbiol. Biotechnol., 98, 7051-7060.
[Zhang 2012] Zhang, G.; Li, S.; Xue, Y.; Mao, L.; Ma, Y. Effects of salts on activity of halophilic cellulase with glucomannanase activity isolated from alkaliphilic and halophilic Bacillus sp. BG-CS10 (2012), Extremophiles, 16, 35-43.
[Balasubramanian 2014] Balasubramanian, N.; Simoes, N. Bacillus pumilus S124A carboxymethyl cellulase; a thermo stable enzyme with a wide substrate spectrum utility (2014), Int. J. Biol. Macromol., 67, 132-139.
[Asha 2012] Asha, B.M.; Revathi, M.; Yadav, A.; Sakthivel, N. Purification and characterization of a thermophilic cellulase from a novel cellulolytic strain, Paenibacillus barcinonensis (2012), J. Microbiol. Biotechnol., 22, 1501-1509.
[Deka 2013] Deka, D.; Jawed, M.; Goyal, A. Purification and characterization of an alkaline cellulase produced by Bacillus subtilis (AS3) (2013), Prep. Biochem. Biotechnol., 43, 256-270.
[Rawat 2015] Rawat, R.; Kumar, S.; Chadha, B.S.; Kumar, D.; Oberoi, H.S. An acidothermophilic functionally active novel GH12 family endoglucanase from Aspergillus niger HO: purification, characterization and molecular interaction studies (2015), Antonie Van Leeuwenhoek, 107, 103-117.
[Qi 2014] Qi, F.; Zhang, W.; Zhang, F.; Chen, G.; Liu, W Deciphering the effect of the different N-glycosylation sites on the secretion, activity, and stability of cellobiohydrolase I from Trichoderma reesei (2014), Appl. Environ. Microbiol., 80, 3962-3971.
[Zhou 2016] Zhou, Y.; Wang, X.; Wei, W.; Xu, J.; Wang, W.; Xie, Z.; Zhang, Z.; Jiang, H.; Wang, Q.; Wei, C. A novel efficient beta-glucanase from a paddy soil microbial metagenome with versatile activities (2016), Biotechnol. Biofuels, 9, 36.
[Leis 2015] Leis, B.; Heinze, S.; Angelov, A.; Pham, V.T.; Thuermer, A.; Jebbar, M.; Golyshin, P.N.; Streit, W.R.; Daniel, R.; Liebl, W. Functional screening of hydrolytic activities reveals an extremely thermostable cellulase from a deep-sea archaeon (2015), Front. Bioeng. Biotechnol., 3, 95.
[Wang 2015] Wang, M.; Lai, G.L.; Nie, Y.; Geng, S.; Liu, L.; Zhu, B.; Shi, Z.; Wu, X.L. Synergistic function of four novel thermostable glycoside hydrolases from a long-term enriched thermophilic methanogenic digester (2015), Front. Microbiol., 6, 509.
[Kim 2016b] Kim, S.J.; Joo, J.E.; Jeon, S.D.; Hyeon, J.E.; Kim, S.W.; Um, Y.S.; Han, S.O. Enhanced thermostability of mesophilic endoglucanase Z with a high catalytic activity at active temperatures (2016), Int. J. Biol. Macromol., 86, 269-276.
[Zafar 2014] Zafar, M.; Ahmed, S.; Khan, M.I.; Jamil, A. Recombinant expression and characterization of a novel endoglucanase from Bacillus subtilis in Escherichia coli (2014), Mol. Biol. Rep., 41, 3295-3302.
[Bayram Akcapinar 2015] Bayram Akcapinar, G.; Venturini, A.; Martelli, P.L.; Casadio, R.; Sezerman, U.O. Modulating the thermostability of endoglucanase I from Trichoderma reesei using computational approaches (2015), Protein Eng. Des. Sel., 28, 127-135.
[Woo 2014] Woo, M.H.; Chang, Y.H.; Lee, H.S.; Pak, P.J.; Kim, J.S.; Chung, N. First thermostable endo-beta-1,4-glucanase from newly isolated Xanthomonas sp. EC102 (2014), Protein J., 33, 110-117.
[Tong 1980] Tong, C.C.; Cole, A.L.; Shepherd, M.G. Purification and properties of the cellulases from the thermophilic fungus Thermoascus aurantiacus (1980), Biochem. J., 191, 83-94.
[Ganju 1990] Ganju, R. K.; S. K. Murthy; P. J., Vithayathil Purification and functional characteristics of an endocellulase from Chaetomium thermophile var. coprophile (1990), Carbohydr. Res., 197, 245-255.
[Roy 1990] Roy, S. K.; S. K. Dey; S. K. Raha; Chakrabarty, S.L. Purification and properties of an extracellular endoglucanase from Myceliophthora thermophila D-14 (ATCC 48104) (1990), J. Gen. Microbiol., 136, 1967-1971.
[Meleiro 2017] Meleiro, L.; Carli, S.; Fonseca-Maldonado, R.; da Silva Torricillas, M.; Zimbardi, A.; Ward, R.; Jorge, J.; Furriel, R. Overexpression of a cellobiose-glucose-halotolerant endoglucanase from Scytalidium thermophilum (2017), Appl. Biochem. Biotechnol., 185, 316-333.
[Merzlov 2015] Merzlov, D.A.; Zorov, I.N.; Dotsenko, G.S.; Denisenko, Y.A.; Rozhkova, A.M.; Satrutdinov, A.D.; Rubtsova, E.A.; Kondratieva, E.G.; Sinitsyn, A.P. Properties of enzyme preparations and homogeneous enzymes - endoglucanases EG2 Penicillium verruculosum and LAM Myceliophthora thermophila (2015), Biochemistry (Moscow), 80, 473-482 .
[Voutilainen 2010] Voutilainen, S.; Murray, P.; Tuohy, M.; Koivula, A. Expression of Talaromyces emersonii cellobiohydrolase Cel7A in Saccharomyces cerevisiae and rational mutagenesis to improve its thermostability and activity (2010), Protein Eng. Des. Sel., 23, 69-79 .
[Huang 2017] Huang, X.M.; Li, Q.Q.; Chen, X.L.; Fan, J.X.; Xu, X.H.; Sun, X.D.; Li, D.Y.; Zhao, H.X. Expression and characteristics of an endoglucanase from Trichoderma atroviride (TaEGII) in Saccharomyces cerevisiae (2017), Appl. Biochem. Biotechnol., 182, 1158-1170 .
[Segato 2017] Segato, F.; Dias, B.; Berto, G.L.; de Oliveira, D.M.; De Souza, F.H.M.; Citadini, A.P.; Murakami, M.T.; Damasio, A.R.L.; Squina, F.M.; Polikarpov, I. Cloning, heterologous expression and biochemical characterization of a non-specific endoglucanase family 12 from Aspergillus terreus NIH2624 (2017), Biochim. Biophys. Acta, 1865, 395-403 .
[Lin 2016] Lin, L.; Fu, C.; Huang, W. Improving the activity of the endoglucanase, Cel8M from Escherichia coli by error-prone PCR (2016), Enzyme Microb. Technol., 86, 52-58 .
[Rosseto 2016] Rosseto, F.R.; Manzine, L.R.; de Oliveira Neto, M.; Polikarpov, I. Biophysical and biochemical studies of a major endoglucanase secreted by Xanthomonas campestris pv. campestris (2016), Enzyme Microb. Technol., 91, 1-7 .
[Xiong 2017] Xiong, W.; Yang, J.K.; Chen, F.Y.; Han, Z.G. The catalytic domain of Penicillium crustosum endoglucanase EGL1 has cellulose-binding capacity and cellulolytic activity (2017), Enzyme Microb. Technol., 97, 71-81 .
[Fusco 2018] Fusco, F.A.; Ronca, R.; Fiorentino, G.; Pedone, E.; Contursi, P.; Bartolucci, S.; Limauro, D. Biochemical characterization of a thermostable endomannanase/endoglucanase from Dictyoglomus turgidum (2018), Extremophiles, 22, 131-140 .
[Phadtare 2017] Phadtare, P.; Joshi, S.; Satyanarayana, T. Recombinant thermo-alkali-stable endoglucanase of Myceliopthora thermophila BJA (rMt-egl) Biochemical characteristics and applicability in enzymatic saccharification of agro-residues (2017), Int. J. Biol. Macromol., 104, 107-116 .
[Zhou 2017] Zhou, Q.; Ji, P.; Zhang, J.; Li, X.; Han, C. Characterization of a novel thermostable GH45 endoglucanase from Chaetomium thermophilum and its biodegradation of pectin (2017), J. Biosci. Bioeng., 124, 271-276 .
[You 2016] You, S.; He, Y.; Zhu, B.; Wang, B.; Li, D.; Peng, R.; Yao, Q. Expression, purification, biochemical characterization and structural modeling of an endo-beta-1,4-glucanase from Stachybotrys chartarum in Pichia pastoris (2016), J. Pure Appl. Microbiol., 10, 1-10 .
[Younesi 2016] Younesi, F.; Pazhang, M.; Najavand, S.; Rahimizadeh, P.; Akbarian, M.; Mohammadian, M.; Khajeh, K. Deleting the Ig-like domain of Alicyclobacillus acidocaldarius endoglucanase Cel9A causes a simultaneous increase in the activity and stability (2016), Mol. Biotechnol., 58, 12-21 .
[Ji 2017] Ji, R.; Ye, W.; Chen, H.; Zeng, J.; Li, H.; Yu, H.; Li, J.; Lou, Y. A salivary endo-beta-1,4-glucanase acts as an effector that enables the brown planthopper to feed on rice (2017), Plant Physiol., 173, 1920-1932 .
[Dotsenko 2016] Dotsenko, A.; Gusakov, A.; Rozhkova, A.; Sinitsyna, O.; Nemashkalov, V.; Sinitsyn, A. Effect of N-linked glycosylation on the activity and other properties of recombinant endoglucanase IIa (Cel5A) from Penicillium verruculosum (2016), Protein Eng. Des. Sel., 29, 495-501 .
[Godoy 2018] Godoy, A.S.; Pereira, C.S.; Ramia, M.P.; Silveira, R.L.; Camilo, C.M.; Kadowaki, M.A.; Lange, L.; Busk, P.K.; Nascimento, A.S.; Skaf, M.S.; Polikarpov, I. Structure, computational and biochemical analysis of PcCel45A endoglucanase from Phanerochaete chrysosporium and catalytic mechanisms of GH45 subfamily C members (2018), Sci. Rep., 8, 3678 .
[Cheng 2016] Cheng, J.; Huang, S.; Jiang, H.; Zhang, Y.; Li, L.; Wang, J.; Fan, C. Isolation and characterization of a non-specific endoglucanase from a metagenomic library of goat rumen (2016), World J. Microbiol. Biotechnol., 32, 1-8 .
[Ul Haq 2015] Ul Haq, I.; Muneer, B.; Hussain, Z.; Khan, M.; Afzal, S.; Majeed, S.; Akram, F.; Akmal, S. Thermodynamic and saccharification analysis of cloned GH12 endo-1,4-beta-glucanase from Thermotoga petrophila in a mesophilic host (2015), Protein Pept. Lett., 22, 785-794 .
[Saxena 2018] Saxena, H.; Hsu, B.; de Asis, M.; Zierke, M.; Sim, L.; Withers, S.G.; Wakarchuk, W. Characterization of a thermostable endoglucanase from Cellulomonas fimi ATCC484 (2018), Biochem. Cell Biol., 96, 68-76 .
[Nath 2019] Nath, P.; Dhillon, A.; Kumar, K.; Sharma, K.; Jamaldheen, S.B.; Moholkar, V.S.; Goyal, A. Development of bi-functional chimeric enzyme (CtGH1-L1-CtGH5-F194A) from endoglucanase (CtGH5) mutant F194A and ?-1,4-glucosidase (CtGH1) from Clostridium thermocellum with enhanced activity and structural integrity (2019), Biores. Technol., 282, 494-501 .
[Basit 2018] Basit, A.; Liu, J.; Miao, T.; Zheng, F.; Rahim, K.; Lou, H.; Jiang, W. Characterization of two endo-beta-1, 4-xylanases from Myceliophthora thermophila and their saccharification efficiencies, synergistic with commercial cellulase (2018), Front. Microbiol., 9, 233 .
[Chen 2018b] Chen, C.C.; Gao, G.J.; Kao, A.L.; Tsai, Z.C. Bi-functional fusion enzyme (EG-M-Xyn)EG-M-Xyn displaying endoglucanase and xylanase activities and its utility in improving lignocellulose degradation (2018), Int. J. Biol. Macromol., 111, 722-729 .
[Hua 2018] Hua, C.; Li, W.; Han, W.; Wang, Q.; Bi, P.; Han, C.; Zhu, L. Characterization of a novel thermostable GH7 endoglucanase from Chaetomium thermophilum capable of xylan hydrolysis (2018), Int. J. Biol. Macromol., 117, 342-349 .
[Li 2018c] Li, L.; Huang, C.; Zhao, F.; Deng, T.; Lin, Y.; Zheng, S.; Liang, S.; Han, S. Improved production and characterization of Volvariella volvacea endoglucanase 1 expressed in Pichia pastoris (2018), Protein Expr. Purif., 152, 107-113 .
[Ma 2020] Ma, L.; Aizhan, R.; Wang, X.; Yi, Y.; Shan, Y.; Liu, B.; Zhou, Y.; Lue, X. Cloning and characterization of low-temperature adapted GH5-CBM3 endo-cellulase from Bacillus subtilis 1AJ3 and their application in the saccharification of switchgrass and coffee grounds (2020), AMB Express, 10, 42.